Ifinatamab deruxtecan (USAN/INN)
KEGG drug D12753
Also called: Ifinatamab deruxtecan (genetical recombination) (JAN)

[Properties]
- Formula: C6528H10032N1724O2024S46. (C52H56FN9O13)n
- Type: Antibody-drug conjugate

[Efficacy]
- Antineoplastic, Immunomodulator

[Targets]
- CD276
- TOP1

[Pathways of the targets]
- Cell adhesion molecule (CAM) interaction (hsa04514)

[Classification]
- Anatomical Therapeutic Chemical (ATC) classification > L ANTINEOPLASTIC AND IMMUNOMODULATING AGENTS > L01 ANTINEOPLASTIC AGENTS > L01F MONOCLONAL ANTIBODIES AND ANTIBODY DRUG CONJUGATES > L01FX Other monoclonal antibodies and antibody drug conjugates > L01FX38 Ifinatamab deruxtecan
- Target-based classification of drugs > Cell surface molecules and ligands > Other cell surface molecules > CD molecules > CD276
- Target-based classification of drugs > Enzymes > Isomerases (EC5) > DNA topoisomerase > TOP1

[Comment]
- ATC code: L01FX38

[Cross-references]
- CAS: 2484870-92-8
- PubChem: 497621166
- » Japanese version   » Back
